Automatic matches of the figure's words to Homo sapiens gene names (unchecked): AQP4, NLRP3, GDNF

Caption: The proposed inflammatory mechanisms hypothesized to underlie HACE. (A) HH triggers the activation of the NF-κB signaling pathway. Hypoxia-induced NF-κB activation. Hypoxia triggers the activation of the NF-κB signaling pathway. Hypoxia-induced NF-κB activation can upregulate AQP4 expression, trigger the release of inflammatory cytokines such as IL-6 and TNF-α, activate the NLRP3 inflammasome, increase p62 expression to inhibit caspase-1 activation, and increase HIF-1α levels, which subsequently further activate NF-κB. (B) HACE is mediated by microglia in a hypoxic environment at high altitude. Hypoxia triggers the activation of microglia, which can exhibit distinct yet overlapping phenotypes. Specifically, the M1 phenotype is characterized by the release of proinflammatory mediators, whereas the M2 phenotype is associated with the secretion of anti-inflammatory factors. Hypoxia can promote M1 polarization of microglia by upregulating the expression of Nrf1, releasing many proinflammatory factors to activate the MAPK and NF-κB signaling pathways in astrocytes, upregulating the expression of AQP4, destroying the integrity of the BBB, and inducing HACE
Paper: Oxygen metabolism abnormalities and high-altitude cerebral edema. Zhi Li, et al. Front Immunol. 2025;16(NA). PMC11961428, F4
Pathway figure: Proposed inflammatory mechanisms hypothesized to underlie HACE
